Curated chemical-gene interactions, Comparative Toxicogenomics Database
Organism: Homo sapiens

Interactions in context:
- the compound affects the reaction [Adenosine-5'-(N-ethylcarboxamide) results in increased expression of CXCL8 protein] (PMID 23266380)
- the compound binds to and results in increased activity of NR1I2 protein (PMID 20024649)

Compound: Clonazepam (MeSH D002998)
